Pathway figure: Complement activation and regulation
Paper: The complement system in intestinal inflammation and cancer. Carsten Krieg, et al. J Clin Invest. 2025 Oct 1;135(19). PMC12483612, F2
Possible Homo sapiens genes, matched automatically to the figure's text: CR1, CD46, CD55, C3, C2, C5, CD59, C6, C7, C9

Caption: Binding of C1q to IgG or IgM antibody–opsonized pathogens or altered host cells initiates the classical pathway, whereas binding of MBL to sugar motifs on the surface of bacteria initiates the lectin pathway. The alternative pathway is initiated via spontaneous cleavage of the complement protein C3 into C3a and C3b. All three pathways converge onto the complement protein C3, which is cleaved into C3a and C3b by the C3 convertases (C4b2a and C3bCBb). The generation of C3 convertases amplifies the complement cascade through continued cleavage of C3. C3b opsonizes microbes and targets them for destruction by phagocytes. C3b combines with other complement proteins to generate the C5 convertases (C4b2a3b and C3bBb3b), which cleave C5 into C5a and C5b (14, 129). C3a and C5a are complement anaphylatoxins that bind to their respective cell surface receptors, C3aR and C5aR, and promote migration to and activation of immune cells at sites of infection or damage (130, 131). C5b binds to complement proteins C6, C7, C8, and C9 to generate the MAC, which forms a pore in the cell membrane and induces lysis of bacterial or complement-targeted host cells (11). CD55 is a membrane-bound complement regulator that disassembles C3 and C5 convertases to prevent amplification of the cascade and the generation of the MAC (12). CD46, also known as membrane cofactor protein (MCP), works with serum factor I to prevent C3 convertase reassembly and amplification of the cascade. CD46 functions are well characterized in humans but a functional mouse homolog has not yet been identified (132). CD59 is a complement regulator that blocks MAC formation. The complement regulator CR1, which exists in a soluble (sCR1) and membrane-bound form, acts as a receptor for C3b and C4b, thereby destabilizing and enhancing decay of the classical and alternative pathway C3 and C5 convertases (133)
